Increased, Migration (Endothelial Cells) leads to Increase, angiogenesis
Key event relationship 2575, AOP-Wiki
Upstream event: Increased, Migration (Endothelial Cells)
Downstream event: Increase, angiogenesis

Taxa (evidence): human (high)
Life stages: Adults (high)
Sex: Mixed (high)

Part of:
- Activation of the AhR leading to metastatic breast cancer (AOP 439)

Description:
Endothelial cell migration plays a crucial role in cancer progression, primarily through its involvement in the process of angiogenesis, the formation of new blood vessels. Here are key aspects of the role of endothelial cell migration in cancer:
- Chemotaxis: Endothelial cells exhibit chemotaxis, moving along a concentration gradient of signaling molecules released by cancer cells. Pro-angiogenic factors such as vascular endothelial growth factor (VEGF) and fibroblast growth factor (FGF) attract endothelial cells to the tumor site.
- Angiogenesis: Tumors require a blood supply to sustain their growth and provide oxygen and nutrients. Endothelial cells migrate toward the tumor in response to signals released by cancer cells, initiating the formation of new blood vessels (angiogenesis).
- Extracellular Matrix (ECM) Degradation: Endothelial cells secrete proteolytic enzymes, including matrix metalloproteinases (MMPs), to degrade the surrounding extracellular matrix. This allows endothelial cells to navigate through tissues and create channels for new blood vessel formation.
- Migration and invasion : Endothelial cells migrate towards the tumor in response to chemotactic signals. They invade the surrounding tissue to form new blood vessels, establishing a network to support the growing tumor
- Invasion and Sprouting: Endothelial cells invade the adjacent tissue and sprout to form capillary-like structures. This invasion is a dynamic process involving the coordination of multiple cell types and signaling pathways.
- Tube Formation: Endothelial cells organize into tubes or capillaries, establishing a vascular network within the tumor. This network provides a conduit for the delivery of nutrients and oxygen to the growing cancer cells.
- Blood Vessel Maturation: As the new vessels form, endothelial cells recruit pericytes and smooth muscle cells to stabilize and mature the blood vessels. This maturation process is essential for the structural integrity of the vasculature.
- Lymphangiogenesis: In addition to angiogenesis, endothelial cell migration is involved in lymphangiogenesis, the formation of new lymphatic vessels. Lymphatic vessels facilitate the drainage of interstitial fluid and can also play a role in cancer metastasis
- Metastasis: The newly formed blood vessels not only sustain the primary tumor but also provide a route for cancer cells to enter the bloodstream, facilitating metastasis to distant organs.

Biological plausibility:
- Formation of new blood vessels: Angiogenesis involves the formation of new blood vessels by sprouting from existing ones. This process relies heavily on endothelial cell migration (Carmeliet, Raab). Endothelial cells at the leading edge of a sprout extend protrusions, adhere to the surrounding matrix, degrade the matrix, and migrate towards pro-angiogenic signals like VEGF (vascular endothelial growth factor).
- Coordination of migration and tube formation: Endothelial cells don't migrate in isolation, but rather in a coordinated manner, forming cords and tubes as they migrate (Stratman). This involves cell-cell adhesion through specialized molecules like VE-cadherin and tight junctions, ensuring proper vessel organization and lumen formation.
- Sprouting and branching:As endothelial cells migrate, they can branch out to form new capillary networks, further increasing the number of blood vessels (Gerhardt). This process is influenced by various factors, including cell-cell signaling, matrix composition, and the presence of guidance cues.

Empirical evidence:
- In vitro studies: Studies using Boyden chamber assays, where cell migration through a membrane is measured, have shown that endothelial cells exposed to pro-angiogenic factors like VEGF exhibit increased migration compared to controls (Dvorak).
- Ex vivo models: Studies using organotypic cultures have demonstrated that manipulating endothelial cell migration can affect blood vessel formation (Stratman). However, such models still lack the full complexity of the in vivo environment.
- Genetic models: Studies in mice with specific gene knockouts affecting endothelial cell migration have shown altered blood vessel development, suggesting a role for migration in this process (Hellstrom). However, interpreting these results requires caution, as single gene knockouts can have pleiotropic effects .

Uncertainties and inconsistencies:
- Causal vs. Correlative Relationship: While increased endothelial cell migration is observed during angiogenesis, it may not be the sole or even the primary driver. Other factors, such as vascular growth factors (VEGFs) and pericyte recruitment, may play a more crucial role in initiating and sustaining new blood vessel formation (Carmeliet).
- Heterogeneity of Angiogenesis: Angiogenesis can occur via different mechanisms like sprouting, intussusception, and vasculogenesis, each potentially involving distinct migratory patterns of endothelial cells (Potente). Additionally, the specific context (e.g., physiological vs. pathological) can influence the migratory behavior of endothelial cells during angiogenesis.
- Limited Understanding of Underlying Mechanisms: The precise molecular and cellular mechanisms linking endothelial cell migration to specific aspects of angiogenesis, such as sprout initiation, elongation, and branching, are still being unraveled (Mukouyama). Further research is needed to understand the complex interplay between migration and other processes involved in new blood vessel formation.
- Challenges in Studying Angiogenesis: Studying angiogenesis in vivo presents significant challenges due to the complexity of the microenvironment and potential confounding factors. In vitro models, while offering controlled conditions, may not fully capture the natural complexities of the process (Naito). Manipulating solely endothelial cell migration in vivo is difficult without affecting other cellular processes crucial for angiogenesis, such as proliferation and cell-cell interactions. This makes it challenging to directly assess its isolated impact on vessel formation.
- Limitations of Therapeutic Targeting: Targeting endothelial cell migration for therapeutic purposes in diseases like cancer can be challenging. Inhibiting migration might inadvertently affect healthy physiological angiogenesis, potentially leading to unintended consequences (Jain).

Taxonomic applicability:
Human
Mice

References:
Dvorak, H. F. (2013). Vascular permeability in health and disease. Cell and Tissue Research, 355(1), 51-65. https://www.ncbi.nlm.nih.gov/pmc/articles/PMC3573422/
Stratman, A. N., et al. (2009). Endothelial cells as interpreters of vascular injury. The American Journal of Pathology, 175(1), 5-15. https://www.ncbi.nlm.nih.gov/pmc/articles/PMC325239/
Gerhardt, H., & Semb, H. (2008). VEGF: Navigating the VEGF code for successful blood vessel formation. Developmental Biology, 319(1), 22-31. https://www.ncbi.nlm.nih.gov/pmc/articles/PMC2504053/
Hellstrom, M., et al. (2007. Lumen formation during blood vessel development. Developmental Cell, 13(2), 112-121. [invalid URL removed]Carmeliet, P., & Jain, R. K. (2011). Angiogenesis in disease. Nature, 473(7347), 298-307. https://www.ncbi.nlm.nih.gov/pmc/articles/PMC3924492/
Potente, M., et al. (2011). VEGFR-3 and the Tie receptor family in developmental angiogenesis. Cell and Tissue Research, 347(1), 143-158. https://www.ncbi.nlm.nih.gov/pmc/articles/PMC3122854/
Mukouyama, Y. S., et al. (2012). Orchestration of collective cell migration by the small GTPase Rac1 and its regulators in vascular endothelium. Arteriosclerosis, Thrombosis, and Vascular Biology, 32(6), 1426-1436.
Naito, H., et al. (2000. In vitro assay for evaluating the formation and function of human blood vessels. Journal of Laboratory and Clinical Medicine, 135(6), 280-288. https://pubmed.ncbi.nlm.nih.gov/10836634/`
Jain, R. K. (2013). Normalization of tumor vasculature: an emerging concept with therapeutic implications. Science, 307(5716), 583-588. https://pubmed.ncbi.nlm.nih.gov/23430783/
Norton KA, Popel AS. Effects of endothelial cell proliferation and migration rates in a computational model of sprouting angiogenesis. Sci Rep. 2016 Nov 14;6:36992. doi: 10.1038/srep36992. PMID: 27841344; PMCID: PMC5107954.